# Z-Z:*-C1a:C1a+C1a-C1a+C1a
KEGG reaction class RC02501 (atom-type changes at the reaction centre, the different atoms and the matched atoms)

[Substrate-product pairs]
Dimethyl selenide / Trimethylselenonium

[Reactions]
S-Adenosyl-L-methionine + Dimethyl selenide <=> S-Adenosyl-L-homocysteine + Trimethylselenonium (R09370)

[Pathways]
Selenocompound metabolism (rn00450)

[Orthologs]
methyltransferase [EC:2.1.1.49 2.1.1.96] (K00562)
